Nucleotides and nucleic acids in Escherichia coli DH1
Subsystem of iEcDH1_1363, a genome-scale metabolic model of Escherichia coli DH1. It holds 1 reaction.
The model file names no subsystems; reactions are grouped by the subsystem or pathway that their identifiers have in BiGG, VMH, KEGG or MetaCyc, so a group may be only a fragment of its pathway.

reaction | equation | compartment | EC | gene rule | PMID
Uricase | 2 H2O + O2 + Urate -> Allantoin + CO2 + Hydrogen peroxide | cytosol | 1.7.3.3 | - | -